An enzyme

[Reaction]
- acetyl-CoA + [alpha-tubulin]-L-lysine = CoA + [alpha-tubulin]-N6-acetyl-L-lysine

[Reactions in KEGG]
- Acetyl-CoA + [alpha-Tubulin]-L-lysine <=> CoA + [alpha-Tubulin]-N6-acetyl-L-lysine (R04192)

[Substrates]
- acetyl-CoA; [alpha-tubulin]-L-lysine

[Products]
- CoA; [alpha-tubulin]-N6-acetyl-L-lysine

This enzyme is alpha-tubulin N-acetyltransferase.
EC 2.3.1.108
Class: Transferases > Acyltransferases > Transferring groups other than aminoacyl groups
Systematic name: acetyl-CoA:[alpha-tubulin]-L-lysine N6-acetyltransferase
Also called: ATAT1 (gene name); MEC17 (gene name); alpha-tubulin acetylase; TAT; alpha-tubulin acetyltransferase; tubulin N-acetyltransferase (ambiguous); acetyl-CoA:alpha-tubulin-L-lysine N-acetyltransferase; acetyl-CoA:[alpha-tubulin]-L-lysine 6-N-acetyltransferase

[Comment]
- The enzyme is conserved from protists to mammals and is present in flowering plants. In most organisms it acetylates L-lysine at position 40 of alpha-tubulin.

[Orthologs]
- alpha-tubulin N-acetyltransferase 1 (ATAT1, MEC17, K19573): human ATAT1

[History]
- EC 2.3.1.108 created 1989, modified 2021

[References]
- Greer K et al. Alpha-tubulin acetylase activity in isolated Chlamydomonas flagella. J Cell Biol 101:2081-4 (1985) PMID:4066751
- Akella JS et al. MEC-17 is an alpha-tubulin acetyltransferase. Nature 467:218-22 (2010) PMID:20829795
- Shida T et al. The major alpha-tubulin K40 acetyltransferase alphaTAT1 promotes rapid ciliogenesis and efficient mechanosensation. Proc Natl Acad Sci U S A 107:21517-22 (2010) PMID:21068373
- Taschner M et al. Atomic resolution structure of human alpha-tubulin acetyltransferase bound to acetyl-CoA. Proc Natl Acad Sci U S A 109:19649-54 (2012) PMID:23071318
- Friedmann DR et al. Structure of the alpha-tubulin acetyltransferase, alphaTAT1, and implications for tubulin-specific acetylation. Proc Natl Acad Sci U S A 109:19655-60 (2012) PMID:23071314
- Kalebic N et al. alphaTAT1 is the major alpha-tubulin acetyltransferase in mice. Nat Commun 4:1962 (2013) PMID:23748901
